Organism: Mycoplasma genitalium G37
Source: MgenCyc 16.0

Reaction steps:
1. glycerol [e] => glycerol [c]
   enzyme: glycerol transport via diffusion, encoded by glycerol uptake facilitator (MG_033); located in m

Genes (1): glycerol uptake facilitator

The pathway described above is: Transport, Outer Membrane Porin

Identifier: TRANS_OUTER_PORIN
Pathway class: Pathway
